CELLULOSE (cpd22518) in ModelSEED biochemistry

formula C24H40O19R2, charge 0; SMILES *[C@H]1[C@H](O)[C@@H](O)[C@H](O[C@H]2[C@H](O)[C@@H](O)[C@H](O[C@H]3[C@H](O)[C@@H](O)[C@H](O[C@H]4[C@H](O)[C@@H](O)[C@H](*)O[C@@H]4CO)O[C@@H]3CO)O[C@@H]2CO)O[C@@H]1CO

Synonyms: (1,4-beta-D-glucosyl)n

MetaCyc CELLULOSE

Formed in:
- CPD-13005 <=> Sulfate + CELLULOSE (rxn17889, EC 3.1.6.7)
- UDP-glucose + CELLULOSE <=> UDP + CELLULOSE (rxn60802)
Consumed in:
- GDP-glucose + CELLULOSE <=> GDP + 1-4-beta-D-Glucan (rxn19280, EC 2.4.1.29)
- H2O + CELLULOSE <=> Cellotetraose (rxn22748, EC 3.2.1.-)
- CELLULOSE <=> Cellodextrins (rxn23764, EC 3.2.1.4)
- CELLULOSE + 2 L-1-PHOSPHATIDYL-ETHANOLAMINE <=> 2 1,2-Diacyl-sn-glycerol + phosphoethanolamine-cellulose (rxn41182)
- H2O + CELLULOSE <=> 2 Cellodextrins (rxn41814, EC 3.2.1.4)
- O2 + CELLULOSE + Cytochromes-B-Reduced <=> H2O + Cellodextrins + FERRICYTOCHROME-B5 + 4-Dehydro-Cellulose (rxn43461, EC 1.14.99.56)
- O2 + CELLULOSE + Cytochromes-B-Reduced <=> H2O + Cellodextrins + FERRICYTOCHROME-B5 + Cellulose-D-glucono-1-5-lactone (rxn47915, EC 1.14.99.54)
- CELLULOSE <=> Cellotetraose (rxn48306)